Terodiline hydrochloride (JAN/USAN)
KEGG drug D01873

Properties
* Formula: C20H27N. HCl
* Exact mass: 317.1910
* Mol weight: 317.89

Efficacy
* Antipollakisuria, Overactive bladder agent

Classification
* Anatomical Therapeutic Chemical (ATC) classification > G GENITO URINARY SYSTEM AND SEX HORMONES > G04 UROLOGICALS > G04B UROLOGICALS > G04BD Drugs for urinary frequency and incontinence > G04BD05 Terodiline

Comment
* ATC code: G04BD05

Cross-references
* CAS: 7082-21-5
* PubChem: 7848935
* LigandBox: D01873
* NIKKAJI: J244.736C
